MIBiG BGC0001262: AK-toxin I

Organism: Alternaria alternata (NCBI taxon 5599)
Biosynthetic class: PKS
Locus: AB872924.1
Annotation: completeness unknown, quality questionable.

Compounds
- AK-toxin I: C23H27NO6, 413.1838 Da; SMILES CC(C1=CC=CC=C1)C(C(=O)OC(/C=C/C=C\C=C\C(=O)O)C2(CO2)C)NC(=O)C; database ids npatlas:NPA08756

Genes, in cluster order
- AFT9h (12 aa, - strand)
- AKT2-1 (BAO10614.1; 262 aa, + strand): esterase/lipase family protein. predicted role: biosynthetic, additional; domains Abhydrolase_6
- AKTR-3 (BAO10615.1; 444 aa, + strand): Zn(II)2Cys6 transcription factor
- AKT3-3 (BAO10616.1; 296 aa, + strand): enoyl-CoA hydratase/isomerase family protein. predicted role: biosynthetic, additional; domain order ECH
- AKT6-1 (BAO10617.1; 298 aa, + strand): enoyl-CoA hydratase/isomerase family protein. predicted role: biosynthetic, additional; domain order ECH
- BAO10618.1 (522 aa, - strand): cytochrome P450 monooxygenase. predicted role: biosynthetic, additional; domains p450

References: PMID 24611558, PMID 10975654